Organism: Rickettsia conorii (strain ATCC VR-613 / Malish 7)

Sub-pathway: glycine from L-serine
Step 1 of 1: Serine hydroxymethyltransferase, gene glyA (RC1146), UniProt Q92GH7, EC 2.1.2.1
  (6R)-5,10-methylene-5,6,7,8-tetrahydrofolate + glycine + H2O = (6S)-5,6,7,8-tetrahydrofolate + L-serine [RHEA:15481]
  Cofactors: pyridoxal 5'-phosphate
  Location: Cytoplasm
  Evidence for the pathway: by sequence model

Pathway: glycine biosynthesis (amino-acid biosynthesis) in Rickettsia conorii (strain ATCC VR-613 / Malish 7).
